EC 4.2.3.28: ent-cassa-12,15-diene synthase

Class: Lyases (EC 4.-.-.-) > Carbon-oxygen lyases (EC 4.2.-.-) > Acting on phosphates (EC 4.2.3.-)
Reaction catalysed:
- ent-copalyl diphosphate = ent-cassa-12,15-diene + diphosphate
Rhea reactions: ent-copalyl diphosphate = ent-cassa-12,15-diene + diphosphate (RHEA:25532)
Comments:
- This class I diterpene cyclase produces ent-cassa-12,15-diene, a precursor of the rice phytoalexins (-)-phytocassanes A-E. Phytoalexins are diterpenoid secondary metabolites that are involved in the defense mechanism of the plant, and are produced in response to pathogen attack through the perception of elicitor signal molecules such as chitin oligosaccharide, or after exposure to UV irradiation.
Cofactors recorded on its proteins: Mg(2+) (2)

Swiss-Prot proteins (2 in 2 organisms):
- Oryza sativa subsp. indica (Rice): KSL7 (Q00G37)
- Oryza sativa subsp. japonica (Rice): KSL7 (Q0E088)
